Pathway: IMP biosynthesis via de novo pathway
Organism: Escherichia coli O157:H7 (strain EC4115 / EHEC)

Class: Purine metabolism

Sub-pathway: 5-amino-1-(5-phospho-D-ribosyl)imidazole from N(2)-formyl-N(1)-(5-phospho-D-ribosyl)glycinamide
Step 2 of 2: Phosphoribosylformylglycinamidine cyclo-ligase, gene purM (ECH74115_3722), UniProt B5Z036, EC 6.3.3.1
  2-formamido-N(1)-(5-O-phospho-beta-D-ribosyl)acetamidine + ATP = 5-amino-1-(5-phospho-beta-D-ribosyl)imidazole + ADP + phosphate + H(+) [RHEA:23032]
  Location: Cytoplasm
  Evidence for the pathway: by sequence model

Sub-pathway: 5-amino-1-(5-phospho-D-ribosyl)imidazole-4-carboxamide from 5-amino-1-(5-phospho-D-ribosyl)imidazole-4-carboxylate
Step 1 of 2: Phosphoribosylaminoimidazole-succinocarboxamide synthase, gene purC (ECH74115_3698), UniProt B5Z013, EC 6.3.2.6
  5-amino-1-(5-phospho-D-ribosyl)imidazole-4-carboxylate + L-aspartate + ATP = (2S)-2-[5-amino-1-(5-phospho-beta-D-ribosyl)imidazole-4-carboxamido]succinate + ADP + phosphate + 2 H(+) [RHEA:22628]
  Evidence for the pathway: by sequence model

Sub-pathway: 5-formamido-1-(5-phospho-D-ribosyl)imidazole-4-carboxamide from 5-amino-1-(5-phospho-D-ribosyl)imidazole-4-carboxamide (10-formyl THF route)
Step 1 of 1: Bifunctional purine biosynthesis protein PurH, gene purH (ECH74115_5476), UniProt B5Z0A3, EC 2.1.2.3, 3.5.4.10
  (6R)-10-formyltetrahydrofolate + 5-amino-1-(5-phospho-beta-D-ribosyl)imidazole-4-carboxamide = 5-formamido-1-(5-phospho-D-ribosyl)imidazole-4-carboxamide + (6S)-5,6,7,8-tetrahydrofolate [RHEA:22192]
  IMP + H2O = 5-formamido-1-(5-phospho-D-ribosyl)imidazole-4-carboxamide [RHEA:18445]
  Evidence for the pathway: by sequence model

Sub-pathway: IMP from 5-formamido-1-(5-phospho-D-ribosyl)imidazole-4-carboxamide
Step 1 of 1: Bifunctional purine biosynthesis protein PurH, gene purH (ECH74115_5476), UniProt B5Z0A3, EC 2.1.2.3, 3.5.4.10
  (6R)-10-formyltetrahydrofolate + 5-amino-1-(5-phospho-beta-D-ribosyl)imidazole-4-carboxamide = 5-formamido-1-(5-phospho-D-ribosyl)imidazole-4-carboxamide + (6S)-5,6,7,8-tetrahydrofolate [RHEA:22192]
  IMP + H2O = 5-formamido-1-(5-phospho-D-ribosyl)imidazole-4-carboxamide [RHEA:18445]
  Evidence for the pathway: by sequence model
